Equation: dihydroisopentenyldehydrorhodopin + A = isopentenyldehydrorhodopin + AH2
Left side:
- dihydroisopentenyldehydrorhodopin: CHEBI:87163; formula C45H66O, charge 0; SMILES CC(C)=CCC/C(C)=C/C=C/C(C)=C/C=C/C(C)=C/C=C/C=C(C)/C=C/C=C(C)/C=C/C=C(\C)CC[C@H](CC=C(C)C)C(C)(C)O
- A [hydrogen acceptor]: CHEBI:13193; formula R, charge 0; SMILES *
Right side:
- isopentenyldehydrorhodopin: CHEBI:87162; formula C45H64O, charge 0; SMILES CC(C)=CCC/C(C)=C/C=C/C(C)=C/C=C/C(C)=C/C=C/C=C(C)/C=C/C=C(C)/C=C/C=C(C)/C=C/[C@H](CC=C(C)C)C(C)(C)O
- AH2 [hydrogen donor]: CHEBI:17499; formula H2R, charge 0; SMILES [H]*[H]
Reaction SMILES (left to right): CC(C)=CCC/C(C)=C/C=C/C(C)=C/C=C/C(C)=C/C=C/C=C(C)/C=C/C=C(C)/C=C/C=C(\C)CC[C@H](CC=C(C)C)C(C)(C)O.*>>CC(C)=CCC/C(C)=C/C=C/C(C)=C/C=C/C(C)=C/C=C/C=C(C)/C=C/C=C(C)/C=C/C=C(C)/C=C/[C@H](CC=C(C)C)C(C)(C)O.[H]*[H]
Status: approved, chemically balanced.

Enzymes curated in Swiss-Prot (1 proteins, 1 organisms):
- Haloarcula japonica (strain ATCC 49778 / DSM 6131 / JCM 7785 / NBRC 101032 / NCIMB 13157 / TR-1): crtD (A0A0A1GKA2; experimental; PMID:25712483)

Literature: PMID:25712483

Enzyme classification: EC 1.3.99.37, 1-hydroxy-2-isopentenylcarotenoid 3,4-desaturase
Cross-references: MetaCyc RXN-16703
Rhea entry RHEA:46968.
